hsa-miR-4527
Homo sapiens, miRTarBase

Content: experimentally tested microRNA to target interactions; genes are those of the organism named

Weak evidence from HITS-CLIP, PMID 19536157 (2):
FAM163A, STUM

Weak evidence from HITS-CLIP, PMID 23313552 (4):
- ARSK (arylsulfatase family member K)
- CYP27C1 (cytochrome P450 family 27 subfamily C member 1)
- GOLGA5 (golgin A5)
- PDPK1 (3-phosphoinositide dependent protein kinase 1)

Weak evidence from HITS-CLIP, PMID 23824327 (3):
ELK1, ZMAT4, FAHD1

Weak evidence from HITS-CLIP, PMID 27418678 (2):
ATAD3C, ACTC1

Weak evidence from PAR-CLIP, PMID 20371350 (1):
KPNA6

Weak evidence from PAR-CLIP, PMID 22100165 (2):
- MAPT (microtubule associated protein tau)
- BCL2L14 (BCL2 like 14)

Weak evidence from PAR-CLIP, PMID 24398324 (1):
- PAGR1 (PAXIP1 associated glutamate rich protein 1)

Weak evidence from PAR-CLIP, PMID 26701625 (5):
SBNO1, ZNF704, CDKN1A, HDAC5, NOC2L

Weak evidence from PAR-CLIP, PMID 27292025 (2):
MTRNR2L11 RPS6KL1
